Ceftazidime (INN)
KEGG drug D07654
Also called: CAZ; Ceptaz (TN); Fortaz (TN)

Properties:
  Formula: C22H22N6O7S2
  Exact mass: 546.0991
  Mol weight: 546.58

Efficacy:
  Antibacterial, Cell wall biosynthesis inhibitor

Targets:
  penicillin binding protein

Pathways of the targets:
  Peptidoglycan biosynthesis (ko00550)

Class:
  Antibacterial
  DG01710  beta-Lactam antibiotic
  DG01714  Cephalosporin skeleton group
  DG01488  Cephem
  DG01776  Third-generation cephalosporin
  DG01804  Oxyimino beta-lactam

Classification:
  Anatomical Therapeutic Chemical (ATC) classification > J ANTIINFECTIVES FOR SYSTEMIC USE > J01 ANTIBACTERIALS FOR SYSTEMIC USE > J01D OTHER BETA-LACTAM ANTIBACTERIALS > J01DD Third-generation cephalosporins > J01DD02 Ceftazidime
  Drug groups > Antibacterial > DG01710  beta-Lactam antibiotic > DG01714  Cephalosporin skeleton group > DG01488  Cephem > DG00571  Ceftazidime
  Drug groups > Antibacterial > DG01776  Third-generation cephalosporin > DG00571  Ceftazidime
  Drug groups > Antibacterial > DG01804  Oxyimino beta-lactam > DG00571  Ceftazidime
  Antimicrobials > Antibacterials > Cell wall biosynthesis inhibitor, beta-lactam > Third-generation cephalosporin

Comment:
  Same as: C06889
  ATC code: J01DD02
  Chemical structure group: DG00571
  Product (DG00571): D00921<JP/US>
  Product (mixture): D10779<JP/US>

Cross-references:
  CAS: 72558-82-8
  PubChem: 51091958
  ChEBI: 3508
  LigandBox: D07654
  NIKKAJI: J117.701J
